# Itgb3
Organism: Rattus norvegicus
Protein name: Integrin beta-3

Ligands in cell-cell communication lists:
Adam15 (Disintegrin and metalloproteinase domain-containing protein 15): listed by ConnectomeDB2025; inferred from the human pair; PMID 9516430, 9914169
Adam23: listed by ConnectomeDB2025; inferred from the human pair; PMID 10749942, 19549921
Angptl3: listed by ConnectomeDB2025; inferred from the human pair; PMID 11877390
Azgp1 (Zinc-alpha-2-glycoprotein): listed by ConnectomeDB2025; inferred from the human pair; PMID 9813179
Ccn1 (CCN family member 1): listed by ConnectomeDB2025; inferred from the human pair; PMID 11287419, 9446626
Ccn3 (CCN family member 3): listed by ConnectomeDB2025; inferred from the human pair; PMID 12695522
Cd40lg (CD40 ligand): listed by ConnectomeDB2025; inferred from the human pair; PMID 11875495, 22461623, 31331973, 33571526
Col18a1: listed by ConnectomeDB2025; inferred from the human pair; PMID 12682293
Col4a3: listed by ConnectomeDB2025; inferred from the human pair; PMID 10493512, 14610079
Comp (Cartilage oligomeric matrix protein): listed by ConnectomeDB2025; inferred from the human pair; PMID 20033473
Cx3cl1 (Fractalkine): listed by ConnectomeDB2025; inferred from the human pair; PMID 23125415, 24789099
Cxcl12: listed by ConnectomeDB2025; inferred from the human pair; PMID 29301984
Dmp1 (Dentin matrix acidic phosphoprotein 1): listed by ConnectomeDB2025; inferred from the human pair; PMID 21642437
Edil3: listed by ConnectomeDB2025; inferred from the human pair; PMID 10196194, 28846069
Egfl7 (Epidermal growth factor-like protein 7): listed by ConnectomeDB2025; inferred from the human pair; PMID 29483510
Fbln2: listed by ConnectomeDB2025; inferred from the human pair; PMID 10848816, 7543056
Fbn1: listed by ConnectomeDB2025; inferred from the human pair; PMID 12807887, 17158881, 20686071
Fcer2: listed by ConnectomeDB2025; inferred from the human pair; PMID 22560905
Fga (Fibrinogen alpha chain): listed by ConnectomeDB2025; inferred from the human pair; PMID 10747940, 15031111, 23551977
Fgb (Fibrinogen beta chain): listed by ConnectomeDB2025; inferred from the human pair; PMID 15031111, 2018974, 23551977
Fgf1 (Fibroblast growth factor 1): listed by ConnectomeDB2025; inferred from the human pair; PMID 18441324, 20422052
Fgf2 (Fibroblast growth factor 2): listed by ConnectomeDB2025; inferred from the human pair; PMID 28302677
Fgg (Fibrinogen gamma chain): listed by ConnectomeDB2025; inferred from the human pair; PMID 15031111, 15378069, 18710925, 23551977
Fn1 (Fibronectin): listed by ConnectomeDB2025; inferred from the human pair; PMID 15031111, 26631735, 28092265
Hmgb1 (High mobility group protein B1): listed by ConnectomeDB2025; inferred from the human pair; PMID 20826760
Ibsp (Integrin-binding sialoprotein): listed by ConnectomeDB2025; inferred from the human pair; PMID 9699501
Icam4: listed by ConnectomeDB2025; inferred from the human pair; PMID 15355350
Igf1 (Insulin-like growth factor 1): listed by ConnectomeDB2025; inferred from the human pair; PMID 19578119
Igf2 (Insulin-like growth factor 2): listed by ConnectomeDB2025; inferred from the human pair; PMID 28873464
Il1b (Interleukin-1 beta): listed by ConnectomeDB2025; inferred from the human pair; PMID 29030430
L1cam (Neural cell adhesion molecule L1): listed by ConnectomeDB2025; inferred from the human pair; PMID 9396761
Lama4: listed by ConnectomeDB2025; inferred from the human pair; PMID 12454288
Lgals3 (Galectin-3): listed by ConnectomeDB2025; inferred from the human pair; PMID 28893801
Mfge8 (Lactadherin): listed by ConnectomeDB2025; inferred from the human pair; PMID 24441829
Nid1 (Nidogen-1 (Fragment)): listed by ConnectomeDB2025; inferred from the human pair; PMID 7797588, 8831898, 9686320
Nrg1 (Pro-neuregulin-1, membrane-bound isoform): listed by ConnectomeDB2025; inferred from the human pair; PMID 20682778
Pecam1 (Platelet endothelial cell adhesion molecule): listed by ConnectomeDB2025; inferred from the human pair; PMID 7542249
Pla2g2a (Phospholipase A2, membrane associated): listed by ConnectomeDB2025; inferred from the human pair; PMID 18635536, 25398877
Plaur (Urokinase plasminogen activator surface receptor): listed by ConnectomeDB2025; inferred from the human pair; PMID 11053440
Postn: listed by ConnectomeDB2025; inferred from the human pair; PMID 12235007
Ptn (Pleiotrophin): listed by ConnectomeDB2025; inferred from the human pair; PMID 19141530
Reln (Reelin): listed by ConnectomeDB2025; inferred from the human pair; PMID 28943410
Spp1 (Osteopontin): listed by ConnectomeDB2025; inferred from the human pair; PMID 16005200, 7592829
Tgm2 (Protein-glutamine gamma-glutamyltransferase 2): listed by ConnectomeDB2025; inferred from the human pair; PMID 10684262
Thbs1: listed by ConnectomeDB2025; inferred from the human pair; PMID 9169439
Thy1 (Thy-1 membrane glycoprotein): listed by ConnectomeDB2025; PMID 18346467, 29212879
Tnc: listed by ConnectomeDB2025; inferred from the human pair; PMID 10747940, 7693733, 9314546
Vtn: listed by ConnectomeDB2025; inferred from the human pair; PMID 11331280, 1692034, 1693626
Vwf (von Willebrand factor (Fragment)): listed by ConnectomeDB2025; inferred from the human pair; PMID 1737795, 18927433